Reaction: S-adenosyl-L-homocysteine + 5'-deoxyadenosine + a 2-methylsulfanyl-N6-L-threonylcarbamoyladenine37 in tRNA + L-methionine + Acceptor + an unsulfurated [sulfur carrier] = 2 S-adenosyl-L-methionine + an N6-L-threonylcarbamoyladenine37 in tRNA + a sulfurated [sulfur carrier] + a reduced two electron carrier
Not balanced or not checked.
Compounds:
- S-adenosyl-L-homocysteine (MNXM1102167; chebi:57856), C14H20N6O5S, charge 0, SMILES NC1=NC=NC2=C1N=CN2[C@@H]1O[C@H](CSCC[C@H]([NH3+])C(=O)[O-])[C@@H](O)[C@H]1O
- 5'-deoxyadenosine (MNXM1103313; chebi:17319), C10H13N5O3, charge 0, SMILES C[C@H]1O[C@@H](N2C=NC3=C2N=CN=C3N)[C@H](O)[C@@H]1O
- a 2-methylsulfanyl-N6-L-threonylcarbamoyladenine37 in tRNA (MNXM148630; metacycM:2-MT-N6-L-THR-carbamoyladenine37-tRNAs), C16H19N6O14P2S*2, charge -3, SMILES [*]OP(=O)([O-])OC[C@H]1O[C@@H](N2C=NC3=C(NC(=O)N[C@H](C(=O)[O-])[C@@H](C)O)N=C(SC)N=C32)[C@H](O)[C@@H]1OP(=O)([O-])O[*]
- L-methionine (MNXM738804; chebi:57844), C5H11NO2S, charge 0, SMILES CSCC[C@H]([NH3+])C(=O)[O-]
- Acceptor (MNXM8975; keggC:C00028)
- an unsulfurated [sulfur carrier] (MNXM96151; metacycM:Unsulfurated-Sulfur-Acceptors), H4*, charge 0, SMILES [H][*]([H])([H])[H]
- S-adenosyl-L-methionine (MNXM1363767; chebi:59789), C15H23N6O5S, charge 1, SMILES C[S+](CC[C@H]([NH3+])C(=O)[O-])C[C@H]1O[C@@H](N2C=NC3=C2N=CN=C3N)[C@H](O)[C@@H]1O
- an N6-L-threonylcarbamoyladenine37 in tRNA (MNXM147219; metacycM:N6-L-threonylcarbamoyladenine37-tRNAs), C15H17N6O14P2*2, charge -3, SMILES [*]OP(=O)([O-])OC[C@H]1O[C@@H](N2C=NC3=C(NC(=O)N[C@H](C(=O)[O-])[C@@H](C)O)N=CN=C32)[C@H](O)[C@@H]1OP(=O)([O-])O[*]
- a sulfurated [sulfur carrier] (MNXM162398; metacycM:Sulfurated-Sulfur-Acceptors), H4S*, charge 0, SMILES [H]S[*]([H])([H])[H]
- a reduced two electron carrier (MNXM36; metacycM:Donor-H2), H4*, charge 0, SMILES [H][*]([H])([H])[H]

The same reaction in each source database:
- MetaCyc: 2 S-adenosyl-L-methionine + an N6-L-threonylcarbamoyladenine37 in tRNA + a sulfurated [sulfur carrier] + a reduced two electron carrier => a 2-methylsulfanyl-N6-L-threonylcarbamoyladenine37 in tRNA + S-adenosyl-L-homocysteine + an unsulfurated [sulfur carrier] + 5'-deoxyadenosine + L-methionine + an oxidized electron carrier + 2 H+
- ModelSEED: 2 S-Adenosyl-L-methionine + Donor-H2 + Sulfurated-Sulfur-Acceptors + N6-L-threonylcarbamoyladenine37-tRNAs = S-Adenosyl-homocysteine + L-Methionine + 2 H+ + 5'-Deoxyadenosine + Acceptor + Unsulfurated-Sulfur-Acceptors + 2-MT-N6-L-THR-carbamoyladenine37-tRNAs

Names: tRNA (N(6)-L-threonylcarbamoyladenosine(37)-C(2))-methylthiotransferase
EC numbers: 2.8.4.5 (tRNA (N(6)-L-threonylcarbamoyladenosine(37)-C(2))-methylthiotransferase)
Source identifiers: MetaCyc RXN-14531, ModelSEED rxn44273
MetaNetX MNXR118751
